Organism: Acetivibrio thermocellus (strain ATCC 27405 / DSM 1237 / JCM 9322 / NBRC 103400 / NCIMB 10682 / NRRL B-4536 / VPI 7372) (Clostridium thermocellum)

Sub-pathway: glycine from L-serine
Step 1 of 1: Serine hydroxymethyltransferase, gene glyA (Cthe_1058), UniProt A3DEB1, EC 2.1.2.1
  (6R)-5,10-methylene-5,6,7,8-tetrahydrofolate + glycine + H2O = (6S)-5,6,7,8-tetrahydrofolate + L-serine [RHEA:15481]
  Cofactors: pyridoxal 5'-phosphate
  Location: Cytoplasm
  Evidence for the pathway: by sequence model

Pathway: glycine biosynthesis (amino-acid biosynthesis) in Acetivibrio thermocellus (strain ATCC 27405 / DSM 1237 / JCM 9322 / NBRC 103400 / NCIMB 10682 / NRRL B-4536 / VPI 7372) (Clostridium thermocellum).
